Automatic matches of the figure's words to Homo sapiens gene names (unchecked): TLR4, TLR2, TLR5, NOD2, MYD88, IRF3, TLR9, TLR8, TLR7, TLR3, IRF7
Automatic matches of the figure's words to Mus musculus gene names (unchecked): Tlr2, Tlr5, Nod2, Myd88, Irf3, Tlr9, Tlr8, Tlr7, Tlr3, Irf7

Caption: Schematic overview of TLR and NLR signaling pathways. PAMPs and DAMPs are recognized by PRRs. Heterodimer of TLR1/6+TLR2, TLR4, and endosomal TLR3 activate TRIF pathway, followed by induction of IRF and NF-κB. TLR5 and endosomal TLR9 and TLR7 activate MyD88 pathway, followed by activation of MAPK, NF-κB, and IRF7. NOD1 and NOD2 are cytoplasmic PRRs, and they trigger NF-κB, and NALP3 inflammasome recruits and activates caspase-1 pathway. DAMP: damage-associated molecular patterns; IRF: IFN-regulatory factor; MAPK; mitogen-activated protein kinase; MyD88; myeloid differentiation primary-response gene 88; NF-κB: nuclear factor-κB; NALP3: NACHT, LRR, and pyrin domain containing protein 3; NOD: nucleotide-binding oligomerization domain; NLR: NOD-like receptor; PAMP: pathogen-associated molecular patterns; TLR: Toll-like receptor; TRIF: Toll/IL-1R (TIR) domain containing adaptor protein inducing IFN-β.
Paper: An Overview of Pathogen Recognition Receptors for Innate Immunity in Dental Pulp. Ji-Hyun Jang, et al. Mediators Inflamm. 2015;2015:794143. PMC4630409, F1
Pathway figure: Schematic overview of TLR and NLR signaling pathways
